MNXR201748: reaction in the MetaNetX namespace

Reaction: S-adenosyl-L-homocysteine (MNXM1102167) + 1,6-dimethoxyphenazine (MNXM1377722) + H(+) (MNXM1) = S-adenosyl-L-methionine (MNXM1363767) + 1-hydroxy-6-methoxyphenazine (MNXM1377721)
Mass and charge balanced.

The same reaction in each source database:
- Rhea 72527: 1-hydroxy-6-methoxyphenazine + S-adenosyl-L-methionine = 1,6-dimethoxyphenazine + S-adenosyl-L-homocysteine + H(+)
